Chd4: innate immunity interactions
Curated in InnateDB. Organism: Mus musculus.

Cd4 interacts with Chd4 (physical association; Cd4 dna). chromatin immunoprecipitation assays, thymocyte, PMID 17980631
Complex of 291 interactors (physical association; G3bp1 rna, Mug1 rna, Sepsecs rna, Kif24 rna, Rtn3 rna, Tmem210 rna, Bpifb5 rna, Bcas1 rna, Mamld1 rna, 4933411K16Rik rna, Mfge8 rna, Tead3 rna, Cope rna, P4htm rna, Dnttip1 rna, Rab11fip2 rna, Dnajc10 rna, Src rna, Fbxo28 rna, Fstl4 rna, Mrpl15 rna, Zc3h10 rna, Mob3b rna, Mt4 rna, Bdkrb1 rna, Hmox1 rna, 6030452D12Rik rna, Ubr3 rna, Ikbke rna, Ctnna1 rna, Dcaf7 rna, Kndc1 rna, Camk1g rna, Dcaf5 rna, Hira rna, Ranbp2 rna, Kpnb1 rna, Mink1 rna, BC025446 rna, 1700019G17Rik rna, Ddx17 rna, Taar9 rna, Pgf rna, Mapk8ip2 rna, Rps2 rna, Slc25a4 rna, Chid1 rna, Slc25a1 rna, Pycrl rna, Tmprss3 rna, Gm6460 rna, Draxin rna, Tnxb rna, Fus rna, Rangap1 rna, Stk17b rna, Gtpbp6 rna, Fgfr4 rna, Miox rna, 2310061C15Rik rna, Tnrc6c rna, Nlrc5 rna, Epn1 rna, Dlst rna, Neu1 rna, Asb13 rna, Rere rna, Luc7l2 rna, Srsf1 rna, Ccnc rna, Ebf4 rna, Chd4 rna, Mknk2 rna, Hadh rna, Scarf2 rna, 2310036O22Rik rna, Acsf2 rna, Cxcr4 rna, Ddi2 rna, Mtch2 rna, Zfp692 rna, Ifngr2 rna, March6 rna, Rundc3a rna, Snhg3 rna, Kpna2 rna, Sox15 rna, BC005537 rna, Hdac10 rna, Pcsk7 rna, Npm3 rna, Pfkl rna, Gabarap rna, Serpina10 rna, Ddx51 rna, Sdk2 rna, Csnk1g2 rna, Pi4ka rna, Rnf115 rna, Sumo3 rna, Gnpat rna, Masp2 rna, Tbrg4 rna, Vamp2 rna, Sdf2l1 rna, Alg9 rna, Cth rna, Parvg rna, Tssk5 rna, Sh3rf1 rna, Zranb2 rna, Sec24c rna, Recql5 rna, Psmd6 rna, Parl rna, Rsl24d1 rna, Rnf5 rna, Mdn1 rna, Rab4b rna, Rexo1 rna, Thumpd3 rna, Atp13a2 rna, Pou2af1 rna, Timm23 rna, Chd3 rna, Tmbim6 rna, Ifrd2 rna, Srsf5 rna, Gnas rna, Smg5 rna, Hnrnpab rna, Mal rna, Pex19 rna, Srpr rna, Rnf4 rna, Olfr1163 rna, Traf2 rna, Bap1 rna, Aspa rna, Shisa5 rna, Acaca rna, Ddx50 rna, Olfr684 rna, Rbx1 rna, Coq6 rna, Dtnb rna, Eif4g1 rna, Morc2a rna, Opn5 rna, Anapc2 rna, Lrrc33 rna, Rabggtb rna, Pdia6 rna, Tcf3 rna, Glt8d1 rna, Wdr61 rna, Inhbb rna, Adnp2 rna, Ilf3 rna, Ubp1 rna, Ranbp3 rna, R3hdm1 rna, Mcm7 rna, Xrn2 rna, Hiat1 rna, Mcm4 rna, Pa2g4 rna, P2rx4 rna, Dand5 rna, Slc29a1 rna, Elovl1 rna, Ccna2 rna, Rbm38 rna, Dtymk rna, Appbp2 rna, ORF61 rna, Mef2d rna, Mkrn1 rna, Tkt rna, Ddx49 rna, Dgkz rna, Amy1 rna, Nat10 rna, Ankzf1 rna, Cabin1 rna, Ptp4a2 rna, Lactb2 rna, Pml rna, Imp3 rna, Polr2d rna, Bst2 rna, Emd rna, 2010204K13Rik rna, D4Wsu53e rna, Lrrc71 rna, Rcl1 rna, Arhgap23 rna, Ahcy rna, Bhlhe40 rna, Cyb5r1 rna, Bag3 rna, Ivns1abp rna, Lphn1 rna, Ak2 rna, Spcs3 rna, Tug1 rna, Nedd8 rna, B4galt1 rna, Pitpnm2 rna, 2410001C21Rik rna, Actc1 rna, Rasal1 rna, Rnf123 rna, TDPOZ1 rna, 1300001I01Rik rna, Xrcc6bp1 rna, Rer1 rna, Cyb5b rna, Pcnp rna, Stmn1 rna, Nup62 rna, Gna11 rna, Ncapd2 rna, Dpp7 rna, Vipas39 rna, Arfgap1 rna, Cd72 rna, Mll2 rna, Klhdc2 rna, Mll3 rna, Rmnd1 rna, 2810008D09Rik rna, Wdr77 rna, Slc35c2 rna, Tlk2 rna, Pdcd6 rna, Irf3 rna, Rgl2 rna, Rrnad1 rna, Clk1 rna, BC005624 rna, Zcchc17 rna, Fermt3 rna, Dync1li1 rna, Ing4 rna, Ace rna, Mettl22 rna, Tef rna, Dnaja3 rna, Pafah1b3 rna, Pdcd11 rna, Atp2a1 rna, Sall1 rna, Ctsa rna, Atg4d rna, Rbm6 rna, Slc25a12 rna, Psmb7 rna, Dctn2 rna, Ino80 rna, Chtop rna, Fbxl3 rna, Bmi1 rna, Csnk1d rna, Arl1 rna, Clcn4-2 rna, Tuba3a rna, Oxct1 rna, Trim25 rna, Tbc1d23 rna, Pnp rna, Mbtd1 rna, Trim11 rna, Akt3 rna, Kif1c rna, Prpsap1 rna, Smap2 rna, Larp1 rna, Olfr456 rna, Supt4h1 rna, Spata2 rna, Uhrf1bp1l rna, Sae1 rna). rna immunoprecipitation, B cell, spleen, PMID 23553835
Eed interacts with Chd4 (physical association). coimmunoprecipitation, stem cell, embryo, PMID 24457600; affinity chromatography technology, PMID 24457600